Organism: Saccharopolyspora erythraea (strain ATCC 11635 / DSM 40517 / JCM 4748 / NBRC 13426 / NCIMB 8594 / NRRL 2338)

Sub-pathway: L-ectoine from L-aspartate 4-semialdehyde
Step 3 of 3: L-ectoine synthase, gene ectC (SACE_0485), UniProt A4F710, EC 4.2.1.108
  (2S)-4-acetamido-2-aminobutanoate = L-ectoine + H2O [RHEA:17281]
  Evidence for the pathway: by sequence model

Pathway: ectoine biosynthesis (amine and polyamine biosynthesis) in Saccharopolyspora erythraea (strain ATCC 11635 / DSM 40517 / JCM 4748 / NBRC 13426 / NCIMB 8594 / NRRL 2338).
